tumor necrosis factor receptor superfamily member 21
KEGG ortholog K05157
Symbol: TNFRSF21, DR6, CD358

[Pathways]
  Cytokine-cytokine receptor interaction (map04060)

[Functional classification]
  KEGG Orthology (KO) > Brite Hierarchies > Protein families: signaling and cellular processes > Cytokine receptors
  KEGG Orthology (KO) > Brite Hierarchies > Protein families: signaling and cellular processes > CD molecules
  Cytokine receptors > Tumor necrosis factor receptors > TNF receptor superfamily
  CD molecules > Proteins

[Genes in model organisms]
  Homo sapiens (human): TNFRSF21
  Mus musculus (house mouse): Tnfrsf21
  Rattus norvegicus (rat): Tnfrsf21
  Danio rerio (zebrafish): tnfrsf21

[Cross-references]
  GO: 0005031

[References]
  Pan G et al. Identification and functional characterization of DR6, a novel death domain-containing TNF receptor. FEBS Lett 431:351-6 (1998) PMID:9714541
